Reaction class: C5x-C6a:N1x+*-*+O6a:C2x+O5x-C2b+O6a; N1x-N1a:C5x-*:C5x-C5a
KEGG reaction class RC01472 (atom-type changes at the reaction centre, the different atoms and the matched atoms)

## Substrate-product pairs
  Maleamate / Maleimide

## Reactions
  Maleimide + H2O <=> Maleamate (R05781)
